Regulator: WDR5B (WD repeat domain 5B)
Species: Homo sapiens
Database: CollecTRI2
Regulator class: candidate transcription cofactor
Content: signed links from curated resources and from text mining of abstracts (ExTRI2); counts in brackets are statements of an increase or a decrease

Activated targets (1):
- CTCF (CCCTC-binding factor): ExTRI2; PMID 33940051
